# acalabrutinib
Type: chemical
Organism: Homo sapiens
Identifier: CHEBI:167707

Targets:
1. acalabrutinib (chemical) down-regulates the activity of BTK by chemical inhibition. PMID 35597428